meso-2,6-Diaminopimelate (cpd00516) in ModelSEED biochemistry

formula C7H14N2O4, charge 0, mass 190.0; SMILES [NH3+][C@H](CCC[C@H]([NH3+])C(=O)[O-])C(=O)[O-]; InChIKey GMKMEZVLHJARHF-SYDPRGILSA-N

Synonyms: (2R,6S)-2,6-diammonioheptanedioate; (2R,6S)-2,6-diazaniumylheptanedioate; meso-diaminopimelate; D,L-DAP; D,L-diaminopimelate; D,L-meso-diaminoheptanedioate; M-DAP; meso-1-alpha,epsilon-diaminopimelate

KEGG C00680; MetaCyc MESO-DIAMINOPIMELATE; ChEBI 57791; BiGG 26dap__M

Formed in:
- LL-2,6-Diaminopimelate <=> meso-2,6-Diaminopimelate (rxn01974, EC 5.1.1.7)
- meso-2,6-Diaminopimelate [inside] <=> meso-2,6-Diaminopimelate [outside] (rxn07931)
- H2O [inside] + ATP [inside] + meso-2,6-Diaminopimelate [outside] => ADP [inside] + Phosphate [inside] + H+ [inside] + meso-2,6-Diaminopimelate [inside] (rxn08304, EC 7.4.2.-)
- H2O + L-alanine-D-glutamate-meso-2,6-diaminoheptanedioate <=> meso-2,6-Diaminopimelate + L-alanine-D-glutamate (rxn08773)
- NADPH + NH3 + 2 H+ + tetrahydrodipicolinate <=> NADP + meso-2,6-Diaminopimelate (rxn10484)
- H2O + L-Ala-gamma-D-Glu-Dap <=> meso-2,6-Diaminopimelate + L-alanine-D-glutamate (rxn26484)
- H2O + L-Ala-?-D-Glu-diaminopimelate <=> meso-2,6-Diaminopimelate + ala-L-glu-D (rxn30494)
- H2O + L-alanyl-gamma-D-glutamyl-meso-diaminoheptanedioate <=> meso-2,6-Diaminopimelate + L-alanine-D-glutamate (rxn49823)
Consumed in:
- H+ + meso-2,6-Diaminopimelate => CO2 + L-Lysine (rxn00313, EC 4.1.1.20)
- H2O + NADP + meso-2,6-Diaminopimelate <=> NADPH + NH3 + H+ + L-2-Amino-6-oxopimelate (rxn01991, EC 1.4.1.16)
- ATP + meso-2,6-Diaminopimelate + UDP-N-acetylmuramoyl-L-alanyl-D-glutamate <=> ADP + Phosphate + H+ + UDP-N-acetylmuramoyl-L-alanyl-D-gamma-glutamyl-meso-2-6-diaminopimelate (rxn02011, EC 6.3.2.13)
- ATP + meso-2,6-Diaminopimelate + UDP-N-glycolylmuramoyl-L-alanyl-D-glutamate <=> ADP + Phosphate + H+ + UDP-N-glycolylmuramoyl-L-alanyl-D-gamma-glutamyl-meso-2,6-diaminopimelate (rxn10774)
- H+ + meso-2,6-Diaminopimelate => CO2 + Lysine (rxn33985, EC 4.1.1.20)
- 2 H2O + NADP + meso-2,6-Diaminopimelate + tetrahydrodipicolinate <=> NADPH + NH3 + 2 L-2-Amino-6-oxopimelate (rxn50161)